Transport between c and erm in Papiliotrema laurentii
Subsystem of papla-GEM, a genome-scale metabolic model of Papiliotrema laurentii. It holds 2 reactions.

1. linoleate transport, cytoplasm-endoplasmic reticulum membrane
   linoleate [cytoplasm] <-> linoleate [endoplasmic reticulum membrane]

2. linolenate transport, cytoplasm-endoplasmic reticulum membrane
   linolenate [cytoplasm] <-> linolenate [endoplasmic reticulum membrane]